Organism: Homo sapiens
Source: PhosphoSitePlus regulatory sites

Modified sites with a known effect (2):
- Y40 phosphorylation: LTKTNLSyYEYDKMK | domain PH | function: molecular association, regulation; intracellular localization; enzymatic activity, induced | process: cell motility, altered; cytoskeletal reorganization | protein binding: FAK (induced) | PMID 11331870
- Y566 phosphorylation: RYVLDDQyVSSVGTK | domain PK_Tyr_Ser-Thr | function: protein stabilization; molecular association, regulation | process: apoptosis, induced; cell growth, altered | protein binding: STAT3 (induced); PIK3R1 (induced) | PMID 10688651; 14532277; 27601470

Protein: BMX (BMX non-receptor tyrosine kinase)
Protein type: EC 2.7.10.2; KINASE; Kinase, protein; Protein kinase, TK; Protein kinase, tyrosine (non-receptor)
UniProt: P51813
